Proposed mechanisms by which lycopene prevents oxidative stress in MSCs
Pretreatment with Lycopene Attenuates Oxidative Stress-Induced Apoptosis in Human Mesenchymal Stem Cells. Ji Yong Kim, et al. Biomol Ther (Seoul). 2015 Nov;23(6):517-524. PMC4624067, F6

Schematic representation of proposed mechanisms by which lycopene prevents oxidative stress in MSCs. Oxidative stress triggers the induction of reactive oxygen species (ROS) in MSCs. ROS lead to the phosphorylation of ATM and apoptosis-associated MAPK (p38 and JNK) signaling pathway, resulting in augmentation of the phosphorylation of p53. Moreover, ROS break the balance between Bax and Bcl2, resulting in the induction of apoptosis via the cleavage of PARP-1 and Caspase-3. Lycopene suppresses oxidative stress-induced apoptosis through Akt-MnSOD axis. In addition, lycopene decreases the phosphorylation of apoptosis-associated MAPK (p38 and JNK). These effects of lycopene on oxidative stress induce the decrease in the phosphorylation of ATM-p53 signaling pathway and the protection of cleavage PARP-1 and caspase-3, resulting in prevention of apoptosis and augmentation of survival in MSCs. ATM; ataxia telangiectasia mutated serine/threonine protein kinase, MAPK; mitogen-activated protein kinases, PARP-1; poly [ADP-ribose] polymerase 1, PI3K; phosphatidylinositol-4,5-bisphosphate 3-kinase.

Possible Homo sapiens genes, matched automatically to the figure's text: BCL2, TP53, AIFM1, ATM, MAPK8, MAPK13, MAPK11, MAPK14, AKT3, AKT2, MAPK10, AKT1, MAPK9, MAPK12, TIPARP
